Shprintzen syndrome
Organism: Homo sapiens
Source: DisGeNet, disease

Members (15):
- ARVCF, COMT, CRKL, DGCR2, DGCR6, DGCR8, ESS2, FGF8, GP1BB, HIRA, JMJD1C, RREB1, SEC24C, TBX1, UFD1